# Dnr regulon

Organism: Shewanella loihica PV-4
Source: RegPrecise 3
Regulator type: Transcription factor
Regulation mode: activator
Size: 11 genes in 2 operons
Method: comparative genomics reconstruction; positions are relative to the first gene's start codon

Regulated operons:
Operon nirK-Sden_3481-sco-cox-Dnr
  Site: ACTTGACCAAAGTCAATT at -131 (score 5.8)
  nirK (Shew_3335): Copper-containing nitrite reductase (EC 1.7.2.1)
  Sden_3481 (Shew_3334): hypothetical protein
  sco (Shew_3333): Putative copper metallochaperone, Sco1/SenC/PrrC family
  cox (Shew_3332): Copper metallochaperone, bacterial analog of Cox17 protein
  Dnr (Shew_3331): Nitric oxide -responding transcriptional regulator Dnr (Crp/Fnr family)
Operon nosR-nosZ-nosD-nosF-nosY-nosL
  Site: ATTTGATCTCAGTCACGT at -100 (score 5.1)
  nosR (Shew_3399): Nitrous oxide reductase maturation protein NosR
  nosZ (Shew_3400): Nitrous-oxide reductase (EC 1.7.99.6)
  nosD (Shew_3401): Nitrous oxide reductase maturation protein NosD
  nosF (Shew_3402): Nitrous oxide reductase maturation protein NosF (ATPase)
  nosY (Shew_3403): Nitrous oxide reductase maturation transmembrane protein NosY
  nosL (Shew_3404): Nitrous oxide reductase maturation protein, outer-membrane lipoprotein NosL

Biological process: Denitrification
Effector: Nitric oxide
Regulator family: CRP
Regulator locus tag: Shew_3331
Regulog: Dnr - Shewanellaceae
